Reaction: S-Adenosyl-L-methionine + Zymosterol <-> S-Adenosyl-L-homocysteine + 24-Methylene-5alpha-cholest-8-en-3beta-ol (SABIO-RK)

Glycine max: sterol 24-C-methyltransferase (EC 2.1.1.41), Q43445. Source: Biosynthesis of phytosterols. Kinetic mechanism for the enzymatic C-methylation of sterols (PMID 12807886).
  S-Adenosyl-L-methionine + Zymosterol => S-Adenosyl-L-homocysteine + 24-Methylene-5alpha-cholest-8-en-3beta-ol; rate law Michaelis-Menten; recombinant; pH 7.5, 35 °C; concentration(Zymosterol) 5e-06 to 0.0002 M, Vmax 8.3e-12 mol/s, Km(Zymosterol) 3.5e-05 M, concentration(S-Adenosyl-L-methionine) 5e-05 M
Saccharomyces cerevisiae: sterol 24-C-methyltransferase (EC 2.1.1.41), ERG6 (P25087). Source: Sterol methyltransferase: functional analysis of highly conserved residues by site-directed mutagenesis (PMID 14717613).
  Zymosterol + S-Adenosyl-L-methionine => S-Adenosyl-L-homocysteine + 24-Methylene-5alpha-cholest-8-en-3beta-ol; rate law Michaelis-Menten; recombinant; pH 7.5, 32 °C; concentration(S-Adenosyl-L-methionine) 5e-05 M, kcat/Km(Zymosterol) 647 M^-1 s^-1, concentration(Zymosterol) 5e-06 to 0.0002 M, Km(Zymosterol) 1.7e-05 M, kcat 0.011 s^-1
  Zymosterol + S-Adenosyl-L-methionine => S-Adenosyl-L-homocysteine + 24-Methylene-5alpha-cholest-8-en-3beta-ol
  S-Adenosyl-L-methionine + Zymosterol => S-Adenosyl-L-homocysteine + 24-Methylene-5alpha-cholest-8-en-3beta-ol
  Zymosterol + S-Adenosyl-L-methionine => 24-Methylene-5alpha-cholest-8-en-3beta-ol + S-Adenosyl-L-homocysteine
  S-Adenosyl-L-methionine + Zymosterol => 24-Methylene-5alpha-cholest-8-en-3beta-ol + S-Adenosyl-L-homocysteine
Saccharomyces cerevisiae: sterol 24-C-methyltransferase (EC 2.1.1.41), ERG6 (P25087). Source: Overexpression, purification, and stereochemical studies of the recombinant (S)-adenosyl-L-methionine: delta 24(25)- to delta 24(28)-sterol methyl transferase enzyme from Saccharomyces cerevisiae (PMID 9606964).
  S-Adenosyl-L-methionine + Zymosterol => 24-Methylene-5alpha-cholest-8-en-3beta-ol + S-Adenosyl-L-homocysteine; rate law Sigmoidal; recombinant; pH 7.5, 32 °C; Km(S-Adenosyl-L-methionine) 2.4e-05 M, Km(S-Adenosyl-L-methionine) 1.3e-05 M, Vmax 6.667e-08 mol s^-1 g^-1, concentration(Zymosterol) 0.0001 M, kcat 0.01 s^-1, concentration(S-Adenosyl-L-methionine) 7.5e-07 to 5e-05 M, concentration(unknown compound) 0.0167 mg/ml
  S-Adenosyl-L-methionine + Zymosterol => 24-Methylene-5alpha-cholest-8-en-3beta-ol + S-Adenosyl-L-homocysteine; rate law Sigmoidal; recombinant; pH 7.5, 32 °C; Km(Zymosterol) 2.2e-05 M, concentration(S-Adenosyl-L-methionine) 0.0001 M, Vmax 6.667e-08 mol s^-1 g^-1, kcat 0.01 s^-1, concentration(unknown compound) 0.0167 mg/ml, Km(Zymosterol) 4.5e-05 M, concentration(Zymosterol) 7.5e-07 to 5e-05 M